Minosaminomycin
KEGG compound C17969

## Properties
  Formula: C25H46N8O10
  Exact mass: 618.3337
  Mol weight: 618.6803

## Cross-references
  CAS: 51746-09-9
  PubChem: 96024189
  ChEBI: 81420
  KNApSAcK: C00017980
  NIKKAJI: J2.412.011B
